Text mining of the figure suggests these Homo sapiens genes: TG, PC, CYBA
Text mining of the figure suggests these Mus musculus genes: Tg, pc, cx, Cyba, Pd, te

Caption: (A) Plot of oxidative stress correlation network. (B) Plot of mitochondrial function-related correlation network. (C) Pathway representation of mitochondrial dysfunction, oxidative stress, and neuroinflammation-related signaling pathways.
Paper: Integrating Lipidomics and Transcriptomics Reveals the Crosstalk Between Oxidative Stress and Neuroinflammation in Central Nervous System Demyelination. Zhi-jie Zhao, et al. Front Aging Neurosci. 2022;14:870957. PMC9083465, F11
Pathway figure: Integrating Lipidomics and Transcriptomics Reveals the Crosstalk Between Oxidative Stress and Neuroinflammation in Central Nervous System Demyelination
